FAD biosynthesis in Halobacterium salinarum (strain ATCC 700922 / JCM 11081 / NRC-1) (Halobacterium halobium)

Class: Cofactor biosynthesis

Sub-pathway: FAD from FMN
Step 1 of 1: FAD synthase, gene ribL (VNG_0777G), UniProt Q9HRB2, EC 2.7.7.2
  FMN + ATP + H(+) = FAD + diphosphate [RHEA:17237]
  Cofactors: a divalent metal cation
  Function: Catalyzes the transfer of the AMP portion of ATP to flavin mononucleotide (FMN) to produce flavin adenine dinucleotide (FAD) coenzyme.
  Evidence for the pathway: by sequence model
